Reaction: FADH2 (MNXM1105762) + 2 H(+) (MNXM1) + (2E,4Z,7Z)-decatrienoyl-CoA (MNXM744686) = FAD (MNXM1364149) + (4Z,7Z)-decadienoyl-CoA (MNXM744685)
Mass and charge balanced.

The same reaction in each source database:
- BiGG: Flavin adenine dinucleotide reduced + 2,4,7-Decatrienoyl Coenzyme A = Flavin adenine dinucleotide oxidized + 4,7-Decadienoyl Coenzyme A

Names: Fatty Acid Beta Oxidation (C10:2->C10:3), Mitochondrial

Source identifiers: BiGG FAOXC102C103m
MetaNetX MNXR157317
